Pathway: tRNA-queuosine biosynthesis
Organism: Methylorubrum extorquens (strain CM4 / NCIMB 13688) (Methylobacterium extorquens)

Class: tRNA modification

Member: S-adenosylmethionine:tRNA ribosyltransferase-isomerase, gene queA (Mchl_3294), UniProt B7KTS1, EC 2.4.99.17
  7-aminomethyl-7-carbaguanosine(34) in tRNA + S-adenosyl-L-methionine = epoxyqueuosine(34) in tRNA + adenine + L-methionine + 2 H(+) [RHEA:32155]
  Location: Cytoplasm
  Function: Transfers and isomerizes the ribose moiety from AdoMet to the 7-aminomethyl group of 7-deazaguanine (preQ1-tRNA) to give epoxyqueuosine (oQ-tRNA).
  Evidence for the pathway: by sequence model
Member: NADPH-dependent 7-cyano-7-deazaguanine reductase, gene queF (Mchl_3011), UniProt B7KRB3, EC 1.7.1.13
  7-aminomethyl-7-carbaguanine + 2 NADP(+) = 7-cyano-7-carbaguanine + 2 NADPH + 3 H(+) [RHEA:13409]
  Location: Cytoplasm
  Evidence for the pathway: by sequence model
